Organism: Mycobacterium tuberculosis H37Rv
Source: CoryneRegNet 7

Activated targets (3):
- Rv0397, hypothetical protein: site TCGGTGCCATCATTTGCTGG, experimental (Minch et al. 2015), PMID 25581030
- celA2a (Rv1089A): site GATTTTGTCGGCGCCGAC, experimental (Minch et al. 2015), PMID 25581030
- Rv2143, hypothetical protein: site AATGCTG-CGCTGCCGGCGTTGGCTG, experimental (Minch et al. 2015), PMID 25581030

Repressed targets (23):
- Rv1364c, sigma factor regulatory protein: site CCACGATTGCTGAGCCTA, experimental (Minch et al. 2015), PMID 25581030
- Rv1490, membrane protein: site GGCATTGGCGGTGCCGAC, experimental (Minch et al. 2015), PMID 25581030
- lipL (Rv1497), esterase LipL: site CCAGTATTTGCTGAGCCGCC, experimental (Minch et al. 2015), PMID 25581030
- Rv1816, HTH-type transcriptional regulator: site GTTGTCGCTTCGGGCAATTGC and GTTGTCGCTTCGGGCAATTGC, experimental (Minch et al. 2015), PMID 25581030
Operon starting at Rv2782c
  - gpsI (Rv2783c), bifunctional guanosine pentaphosphate synthetase/polyribonucleotide nucleotidyltransferase: site ATGTTGTCGTCGTCGAGGTAGGCGA, experimental (Minch et al. 2015), PMID 25581030
- recR (Rv3715c), recombination protein RecR: site GTTGTCGTTGCCA, experimental (Minch et al. 2015), PMID 25581030
Operon starting at Rv3779
  - rfbE (Rv3781), O-antigen/lipopolysaccharide ABC transporter ATP-binding protein RfbE: site TGTTGGCGTTGCCAAT, experimental (Minch et al. 2015), PMID 25581030
- PE_PGRS62 (Rv3812), PE-PGRS family protein PE_PGRS62: site GCGCCGGCGATTCC, experimental (Minch et al. 2015), PMID 25581030
Operon starting at Rv0032
  - acpA (Rv0033), acyl carrier protein AcpA: site ACGCCGCCAGGTTGTCCGGGGCCGAC, experimental (Minch et al. 2015), PMID 25581030
Operon starting at Rv0167
  - mce1D (Rv0172), Mce family protein Mce1D: site TCTCGTTGACGGCGGTGCCAA, experimental (Minch et al. 2015), PMID 25581030
- Rv0386, transcriptional regulator: site GGTCGGCCGGAATGGCTGGGCTGA, experimental (Minch et al. 2015), PMID 25581030
- fadE10 (Rv0873), acyl-CoA dehydrogenase: site TATTGGCGACGCCGGAGATGG, experimental (Minch et al. 2015), PMID 25581030
Operon starting at Rv1477
  - Rv1478, peptidoglycan endopeptidase RipB: site ATATTGGCGGTGaCCTGCGCTGACG, experimental (Minch et al. 2015), PMID 25581030
Operon starting at Rv1756c
  - Rv1762c, hypothetical protein: site GCCGGTATTTACGACGCGG, experimental (Minch et al. 2015), PMID 25581030
Operon starting at Rv1822
  - Rv1824, hypothetical protein: site TAGCCGGCGTT, experimental (Minch et al. 2015), PMID 25581030
- wag31 (Rv2145c), cell wall synthesis protein Wag31: site ACATTGTGGACGTCGGCA, experimental (Minch et al. 2015), PMID 25581030
- Rv2237, hypothetical protein: site CAATGTTGTTGCCGGCAGCGAA, experimental (Minch et al. 2015), PMID 25581030
- Rv2307A, hypothetical protein: site CAACGTTATCGGCggtaGCCGACAGTTCC, experimental (Minch et al. 2015), PMID 25581030
- Rv2307D, hypothetical protein: site CAACGTTATCGGCggtaGCCGACAGTTCC, experimental (Minch et al. 2015), PMID 25581030
- Rv2560, hypothetical protein: site GAACGTTCGCGTCGTCAG, experimental (Minch et al. 2015), PMID 25581030
- Rv2957, PGL/p-HBAD biosynthesis glycosyltransferase: site GCTGCCGGCAATCCCAAAG, experimental (Minch et al. 2015), PMID 25581030
- esxS (Rv3020c), ESAT-6 like protein EsxS: site TGTCGGCGCAGGCGTTT, experimental (Minch et al. 2015), PMID 25581030
- PPE52 (Rv3144c), PPE family protein PPE52: site GAATGTTGCCGGC, experimental (Minch et al. 2015), PMID 25581030

Regulon: espR regulon
Regulator gene: Rv3849, ESX-1 transcriptional regulator EspR
